Relations of Homo sapiens RNF4 in Comparative Toxicogenomics Database, through Pathway Commons
This database curates links between chemicals and genes. Its gene-to-gene pairs are inferred by rule, often only because both genes are linked to the same chemical, so the cited papers may not show a direct effect.

RNF4 changes the state of PML [PMID 18408734, 20943951, 23028697, 26060329].
RNF4 controls expression of ACTA2 [PMID 32240679]; ADIPOQ [PMID 32240679]; SMAD2 [PMID 32240679]; SUMO1 [PMID 32240679]; TGFB1 [PMID 32240679].
RNF4 has its state changed by ABCC1 [PMID 12018890, 20943951, 23028697, 23052202]; AQP9 [PMID 15336539, 16968895, 19100828, 20943951, 23028697, 23563754 and 1 more]; CSF3 [PMID 20943951, 22940758, 23028697]; SLC2A1 [PMID 17064664, 20943951, 23028697].
RNF4 is affected by 2,3,7,8-tetrachlorodibenzodioxine [PMID 21570461, 22574217]; 2-methylcholine [PMID 21179406]; 5-fluorouracil [PMID 16709241]; Arsenic Trioxide [PMID 20943951, 23028697]; FR900359 [PMID 37730182]; N(alpha)-methyl-L-tryptophan [PMID 31054353]; Resveratrol [PMID 12569576]; acrolein [PMID 32699268, 32845096]; all-trans-retinoic acid [PMID 33167477]; alpha-pinene [PMID 32699268]; atrazine [PMID 22378314]; benzo[a]pyrene diol epoxide I [PMID 19150397, 20382639]; bisphenol A [PMID 25047013]; cadmium atom [PMID 24376830]; caffeine [PMID 35688186]; cycloheximide [PMID 20943951, 31285264]; cyclosporin A [PMID 20106945]; diazinon [PMID 22964155]; disodium selenite [PMID 18175754]; doxorubicin [PMID 29803840]; fenpyroximate [PMID 33512557]; formaldehyde [PMID 20655997]; ozone [PMID 32699268, 32845096]; rotenone [PMID 33512557]; volatile organic compound [PMID 32699268].
RNF4 is in a complex with PML; SUMO2.